SynGO synapse annotation of Cacna1d
GO-CAM causal activity model. Organism: Mus musculus.
Rationale: Knockout mice for the alpha1D gene were created. The loss of this calcium channel gene resulted in deafness in the mice. Recordings of Ca currents from inner hair cells shows they have lost almost all voltage-dependent Ca currents. Measurements of auditory brain stem responses show profound deficits in auditory-evoked responses in the knockout mice. Experimental description: Experimental Procedures

Annotated activities:
1. voltage-gated calcium channel activity involved in regulation of presynaptic cytosolic calcium levels, enabled by Cacna1d [field potential recording, knockout, patch-clamp recording: PMID 10929716]
   occurs in: cochlear hair cell ribbon synapse [PMID 10929716]

Gene products: Cacna1d